GR 82334
organism not stated, Comparative Toxicogenomics Database, MeSH C079014

GR 82334 results in decreased activity of protein:
- TACR1 (PMID 7957606)

Interactions in context:
- GR 82334 binds to and results in decreased activity of TACR1 protein (PMID 16125318, 9308027)
